KIR3DL2: pathway-derived functional interactions
Reactome functional interaction network. Organism: Homo sapiens.

- KIR3DL2 is functionally linked, without direction, to [same complex, shared input] B2M, HLA-A.